Pathway: peptidoglycan recycling
Organism: Nitrosomonas eutropha (strain DSM 101675 / C91 / Nm57)

Class: Cell wall biogenesis

Member: Beta-hexosaminidase, gene nagZ (Neut_1774), UniProt Q0AF74, EC 3.2.1.52
  Hydrolysis of terminal non-reducing N-acetyl-D-hexosamine residues in N-acetyl-beta-D-hexosaminides.
  Location: Cytoplasm
  Evidence for the pathway: by sequence model
